MNXR118811: reaction in the MetaNetX namespace

Reaction: D-glucose (MNXM1364061) + a protopanaxatriol-type ginsenoside with no glycosidic modification at position 6 (MNXM148010) = a protopanaxatriol-type ginsenoside with a single glucosyl at position 6 (MNXM148009) + H2O (WATER)
Not balanced or not checked.

The same reaction in each source database:
- MetaCyc RXN-14625: a protopanaxatriol-type ginsenoside with a single glucosyl at position 6 + H2O = a protopanaxatriol-type ginsenoside with no glycosidic modification at position 6 + D-glucopyranose
- ModelSEED rxn43305: H2O + 6-Glc-Protopanaxatriol-ginsenosides = D-Glucose + Protopanaxatriol-type-6OH-ginsenosides
